# TMEM181
Organism: Homo sapiens
Identifier: Q9P2C4
Protein name: Transmembrane protein 181

Regulation collected from pathway and interaction resources:
1. AR (Androgen receptor) regulates transcription of TMEM181 [HTRIdb; PMID 20610535]
2. FOXP3 (Forkhead box protein P3) regulates transcription of TMEM181 [HTRIdb; PMID 20554955]

Intercellular roles and location: extracellular, intracellular, plasma membrane transmembrane, receptor, transmembrane